Organism: Homo sapiens
Source: GPCRdb, functional category of intercellular communication
Parent category: receptor

Members (1):
SUCNR1

Category: class a rhodopsin alicarboxylic acid succinate